Pathway figure: What’s the Damage? The Impact of Pathogens on Pathways that Maintain Host Genome Integrity
Paper: What’s the Damage? The Impact of Pathogens on Pathways that Maintain Host Genome Integrity. Matthew D. Weitzman, et al. Cell Host Microbe. ;15(3):283-294. PMC4501477, F3
Possible Homo sapiens genes, matched automatically to the figure's text: ATRIP, ATM, ATR, MDC1, TOPBP1, RNF8, RNF168
Possible Mus musculus genes, matched automatically to the figure's text: Atrip, Atm, Atr, Mdc1, Topbp1, Rnf8, Rnf168

Caption: Sensors recognize structures at sites of DNA damage induced by DNA breaks and replication stress. Signal is transmitted by transducer kinases, and mediator proteins are recruited to amplify the signal through ubiquitin modifications and checkpoint kinases. The effectors of the pathway mediate cellular processes required for the maintenance of genome integrity.
